MIA2: pathway-derived functional interactions
Reactome functional interaction network. Organism: Homo sapiens.

MIA2 is acted on by [expression control] SMAD3, STAT3.
MIA2 is functionally linked, without direction, to [same complex, shared input] COL7A1, MIA3, PREB, SEC23A, SEC24C.